# SLC7A13 protein (gene SLC7A13, UniProt A7E3E3, BMDBP01724)

Organism: Bos taurus
Type: enzyme
General function: Amino acid transport and metabolism

## Associated metabolites
trans-Aconitic acid